GRK6 (G protein-coupled receptor kinase 6)
Signalling relations curated in SPIKE. Organism: Homo sapiens.

Interacts with: EDNRA (IP) [PMID 16189514]; PRSS23 (IP) [PMID 16169070]; RCVRN (IP) [PMID 16713569]